Setd7(Set9)-Smad7
Organism: Mus musculus
Type: Gene Ontology causal activity model
email authors about sources of tbgb used (eg, mouse has three genes; _
id: PR:000049801 name: mothers against decapentaplegic homolog 7 isoform A methylated 1 (mouse)
id: PR:000049802 name: mothers against decapentaplegic homolog 7 isoform A unmethylated 1 (mouse)

Activities:
1. protein-lysine N-methyltransferase activity, enabled by Setd7 [in vitro methylation assay: PMID 27292644]
   PR:000049802 => PR:000049801 [PMID 27292644]
   part of: protein methylation [PMID 27292644]
2. protein methylation
   is causally upstream of or within, positive effect (+) transforming growth factor beta receptor signaling pathway [mutant phenotype: PMID 27292644]; extracellular matrix assembly [mutant phenotype: PMID 27292644]
3. protein binding, enabled by PR:000049801 [physical interaction: PMID 27292644]
4. protein binding, enabled by Rnf111 [physical interaction: PMID 27292644]

Gene products: Rnf111, Setd7